Pathway figure: Cytokine storm in the pathophysiology of COVID-19: Possible functional disturbances of miRNAs
Paper: Cytokine storm in the pathophysiology of COVID-19: Possible functional disturbances of miRNAs. Mona Aslani, et al. Int Immunopharmacol. 2021 Dec;101:108172-108172. PMC8452524, F2a
Possible Homo sapiens genes, matched automatically to the figure's text: TBK1, IRF3, COX11, ACE2, TLR3, TLR7, TMPRSS2, FURIN, TLR8, MYD88, IRF7, MAVS, JUN, STAT3, ADAM17, IL6ST, NLRP3, NOS2, LOX, TNF, MIR8057, MIR410, MIR17, TRIM69, TICAM1, PLA2G4A, KAT5, COX11P1, PTGES, MIR6731, MIR23B, MIR98, MIR96, IFIH1, PLAAT4, RIGI, ROBO3, MIR6751, NFKB1, MIR342, MIR411, CRK, MAPK14, MAPK1, AIMP2, GRAP2, AHSA1, POLDIP2, MAPK11, MAPK12, MAPK13, MIR6820, MIR382, ANGPT1, TM7SF2, MIR708, MIR558, MIR340, MAPK3, FOS, FOSB, JUNB, JUND, MIR190A, MIR20B, MIR524, MIR20A, IL6, PTGS2, ISYNA1, MMP1, MMP2, MMP3, MMP7, MMP8, MMP9, MMP10, MMP11, MMP12, MMP13, MMP14, MMP15, MMP16, MMP17, MMP19, MMP20, MMP21, MMP23B, MMP24, MMP25, MMP26, MMP27, MMP28, MIR326, JAK1, JAK2, JAK3, TYK2, APRT, MFAP1, MIR543, MIR584

Caption: Potential of hsa-miRNAs in targeting the SARS-CoV-2 genome, modulating the pro-inflammatory pathways, and reinforcing the IFNs-I-related ones. a) Based on the bioinformatics assessments, multiple hsa-miRNAs can preclude the generation of the viral proteins including nsps, ORFs, and structural ones through targeting the SARS-CoV-2 genome leading to the removal of their inhibitory effects on IFNs-I production pathways and augmentation of antiviral defence. Moreover, the ability of a wide spectrum of these molecules has been confirmed in binding to the pro-inflammatory mRNAs. Targeting the proteins with a central role in cytokine storm development such as ADAM17, AT1R, IL-6, IL-6R, gp130, STAT3, NF-κB, etc. by hsa-miRNAs is followed by progression reduction of pro-inflammatory events and cessation of IL-6 Amp cycle. In addition, cPLA2, COX-I, -II, and mPGES-1 can be targeted by hsa-miRNAs contributing to the reduction of pro-inflammatory responses and virus replication. Most importantly, some hsa-miRNAs can reinforce the IFNs-I generation and antiviral defence through phosphorylation induction and nuclear translocation facilitation of IRF3 and IRF7. b) Targeting the SARS-CoV-2 proteins-coding genes by hsa-miRNAs leads to the elimination of their inhibitory effects on IFNs-I signaling pathways, higher expression of ISGs, and subsequently strengthening the antiviral defence. Moreover, the hsa-miRNAs with the capability of targeting the enzymes, involved in the eicosanoids production pathways, cause upregulation of ISGs expression and downregulation of ROS procreation resulting in the elevated efficiency of antiviral responses. Targeting each of pivotal pro-inflammatory molecules such as NLRP3, NF-κB, ADAM17, AT1R, TAB2 and 3, RhoB, MMP-9, etc. by hsa-miRNAs also provides the basis for abrogating the vicious cycle of pro-inflammatory reactions. Furthermore, the MyD88-independent pathway in TLR4 signaling and the production of IFNs-I are augmented following the neutralizing of the SARS-CoV-2 genome by hsa-miRNAs leading to the limitation of cytokine storm development.
